Curated chemical-gene interactions, Comparative Toxicogenomics Database
Organism: Ovis aries

Interactions in context:
- the compound inhibits the reaction [Progesterone results in decreased expression of PENK mRNA] (PMID 17220940)
- Naltrexone inhibits the reaction [the compound inhibits the reaction [Progesterone results in decreased expression of PENK mRNA]] (PMID 17220940)

Compound: Enkephalin, Methionine (MeSH D004744)
